PDGFR-beta signaling pathway (part 2 of 2)

Organism: Homo sapiens
Source: NCI-Nature Pathway Interaction Database pdgfrbpathway

Steps (the source gives no order; links and order are inferred where one step's product is used by another), 131 in all:

Reaction 122: Complex assembly
Inputs: GRB2/DOCK4/Dynamin 2 + PDGF-BB/PDGFRB (dimer) {active, form 1} [integral to membrane]
Outputs: PDGF-BB/PDGFRB/GRB2/DOCK4/Dynamin 2 {active} [integral to membrane]
Where:
  GRB2/DOCK4/Dynamin 2 = complex of Dynamin 2 (DNM2), DOCK4, Grb2
  PDGF-BB/PDGFRB (dimer) {active, form 1} = complex of 2 PDGFB, 2 PDGFRB {O4'-phospho-L-tyrosine at 579, O4'-phospho-L-tyrosine at 581, O4'-phospho-L-tyrosine at 716, O4'-phospho-L-tyrosine at 740, O4'-phospho-L-tyrosine at 751, O4'-phospho-L-tyrosine at 763, O4'-phospho-L-tyrosine at 771, O4'-phospho-L-tyrosine at 775, O4'-phospho-L-tyrosine at 857, O4'-phospho-L-tyrosine at 1009, O4'-phospho-L-tyrosine at 1021}
  PDGF-BB/PDGFRB/GRB2/DOCK4/Dynamin 2 {active} = complex of Dynamin 2 (DNM2), DOCK4, 2 PDGFB, 2 PDGFRB {O4'-phospho-L-tyrosine at 579, O4'-phospho-L-tyrosine at 581, O4'-phospho-L-tyrosine at 716, O4'-phospho-L-tyrosine at 740, O4'-phospho-L-tyrosine at 751, O4'-phospho-L-tyrosine at 763, O4'-phospho-L-tyrosine at 771, O4'-phospho-L-tyrosine at 775, O4'-phospho-L-tyrosine at 857, O4'-phospho-L-tyrosine at 1009, O4'-phospho-L-tyrosine at 1021}, Grb2
PMID: 19528233
Next: step 123

Reaction 123: Transport
Inputs: PDGF-BB/PDGFRB/GRB2/DOCK4/Dynamin 2 {active} [integral to membrane]
Outputs: PDGF-BB/PDGFRB/GRB2/DOCK4/Dynamin 2 {active} [endosome]
PMID: 19528233

Reaction 124
Inputs: STAT5
Outputs: STAT5-active (STAT5A) [cytoplasm]
Enzyme or catalyst: PDGF-BB/PDGFRB (dimer) {active, form 1} [integral to membrane]
Where:
  STAT5 = any of STAT5A, STAT5B
  STAT5-active (STAT5A) = any of STAT5A {active, O4'-phospho-L-tyrosine at 694}, STAT5B {active, O4'-phospho-L-tyrosine at 699}
PMID: 8703030, 9484840, 10642538
Next: step 125

Reaction 125: Complex assembly
Inputs: 2 STAT5-active (STAT5A) [cytoplasm]
Outputs: STAT5 (dimer)-active {active} [nucleus]
Where:
  STAT5 (dimer)-active {active} = any of STAT5B (dimer) {active, form 1}, STAT5A/B (dimer) {active}, STAT5A (dimer) {active, form 1}
  STAT5B (dimer) {active, form 1} = complex of 2 STAT5B {O4'-phospho-L-tyrosine at 699}
  STAT5A (dimer) {active, form 1} = complex of 2 STAT5A {O4'-phospho-L-tyrosine at 694}
PMID: 8703030, 9484840, 10642538

Reaction 126: Complex assembly
Inputs: PDGF-BB/PDGFRB (dimer) {active, form 1} [integral to membrane] + LRP1
Outputs: PDGF-BB/PDGFRB (dimer)/LRP1 {active} [integral to membrane]
Where:
  PDGF-BB/PDGFRB (dimer)/LRP1 {active} = complex of LRP1, 2 PDGFB, 2 PDGFRB {O4'-phospho-L-tyrosine at 579, O4'-phospho-L-tyrosine at 581, O4'-phospho-L-tyrosine at 716, O4'-phospho-L-tyrosine at 740, O4'-phospho-L-tyrosine at 751, O4'-phospho-L-tyrosine at 763, O4'-phospho-L-tyrosine at 771, O4'-phospho-L-tyrosine at 775, O4'-phospho-L-tyrosine at 857, O4'-phospho-L-tyrosine at 1009, O4'-phospho-L-tyrosine at 1021}
PMID: 11854295, 15753096, 15944146

Reaction 127
Inputs: PDGF-BB/PDGFRB (dimer) {active, form 1}
Outputs: PDGF-BB/PDGFR (dimer) {inactive, form 1}
Compartment: integral to membrane
Enzyme or catalyst: DEP1 (PTPRJ) {active}
Activated by: the process protein tyrosine phosphatase activity
Where:
  PDGF-BB/PDGFR (dimer) {inactive, form 1} = complex of 2 PDGFRB {O4'-phospho-L-tyrosine at 857}, PDGFR-BB
PMID: 10821867

Reaction 128
Inputs: PDGF-BB/PDGFRB (dimer) {active, form 1}
Outputs: PDGF-BB/PDGFR (dimer) {inactive, form 2}
Compartment: integral to membrane
Enzyme or catalyst: TCPTP p45 (PTPN2) {active}
Activated by: the process protein tyrosine phosphatase activity
Where:
  PDGF-BB/PDGFR (dimer) {inactive, form 2} = complex of 2 PDGFRB, PDGFR-BB
PMID: 14966296, 16971512

Reaction 129: Complex assembly
Inputs: PDGF-BB/PDGFRB (dimer) {active, form 1}
Compartment: integral to membrane
PMID: 19776348

Reaction 130: Complex assembly
Inputs: GRB10 [plasma membrane] + PDGF-BB/PDGFRB (dimer) {active, form 1} [integral to membrane]
Outputs: PDGF-BB/PDGFRB (dimer)/GRB10 {active} [integral to membrane]
Where:
  PDGF-BB/PDGFRB (dimer)/GRB10 {active} = complex of 2 PDGFB, 2 PDGFRB {O4'-phospho-L-tyrosine at 579, O4'-phospho-L-tyrosine at 581, O4'-phospho-L-tyrosine at 716, O4'-phospho-L-tyrosine at 740, O4'-phospho-L-tyrosine at 751, O4'-phospho-L-tyrosine at 763, O4'-phospho-L-tyrosine at 771, O4'-phospho-L-tyrosine at 775, O4'-phospho-L-tyrosine at 857, O4'-phospho-L-tyrosine at 1009, O4'-phospho-L-tyrosine at 1021}, GRB10
PMID: 18985678, 10454568

Reaction 131
Inputs: PDGF-BB/PDGFRB (dimer) {active, form 1}
Outputs: PDGF-BB/PDGFR (dimer) {inactive, form 2}
Compartment: integral to membrane
Enzyme or catalyst: PTP1B (PTPN1) {active}
Activated by: the process protein tyrosine phosphatase activity
PMID: 12424235

Participating genes (125): ABI1, ABL1, ACTA2, ACTN4, ACTR2, ACTR3, AFDN, ARAP1, ARHGAP35, ARHGDIA, ARPC1B, ARPC2, ARPC3, ARPC4, ARPC5, BAIAP2, BCAR1, BLK, BRAF, BRK1, CBL, CRK, CSK, CTTN, CYFIP2, DNM2, DOCK4, DOK1, EIF2AK2, ELK1, EPS8, FGR, FOS, FYN, GAB1, GRB10, GRB2, HCK, HRAS, IQGAP1, ITGAV, ITGB3, JAK2, JUN, JUND, KRAS, KSR1, LCK, LRP1, LYN, MAP2K1, MAP2K2, MAP2K4, MAP2K7, MAPK1, MAPK10, MAPK3, MAPK8, MAPK9, MYC, MYOCD, NCK1, NCK2, NCKAP1, NHERF1, NHERF2, NRAS, PAG1, PAK1, PDGFB, PDGFRB, PIK3CA, PIK3CB, PIK3CG, PIK3R1, PIK3R6, PIN1, PLA2G4A, PLCG1, PPP2CA, PPP2R1A, PPP2R2B, PRKCA, PRKCD, PRKCE, PTEN, PTPN1, PTPN11, PTPN2, PTPRJ, RAB4A, RAB5A, RAC1, RAF1, RAP1A, RAP1B, RAPGEF1, RASA1, RHOA, RPS6KA3, S1PR1, SFN, SHC1, SIPA1, SLA, SOS1, SPHK1, SRC, SRF, STAT1, STAT3, STAT5A, STAT5B, TAGLN, USP6NL, VAV2, WASF2, WASL, YES1, YWHAB, YWHAE, YWHAG, YWHAH, YWHAQ, YWHAZ